EC 1.17.7.2: 7-hydroxymethyl chlorophyll a reductase (BRENDA)
Reaction: 71-hydroxychlorophyll a + 2 reduced ferredoxin + 2 H+ = chlorophyll a + 2 oxidized ferredoxin + H2O
Class: Oxidoreductases > Acting on CH or CH2 groups > With an iron-sulfur protein as acceptor
Synonyms: 3,8-divinyl chlorophyllide reductase, 7-hydroxymethyl chlorophyll a reductase, AT1G04620, DVR, HAR, HCAR, HMChl reductase
KEGG pathways: Biosynthesis of secondary metabolites; Porphyrin metabolism
MetaCyc pathways: chlorophyll cycle

Protein in Arabidopsis thaliana: studied in [Tanaka 2011, Sakuraba 2013, Shimoda 2012]; ecotype Columbia [Meguro 2011, Nagane 2010]; HCAR (Q8GS60) [Wang 2016]
Natural substrates and products in Arabidopsis thaliana: 7-hydroxymethyl-chlorophyll a + reduced ferredoxin + H+ => chlorophyll a + oxidized ferredoxin + H2O [Tanaka 2011]; HCAR interacts with LHCII in in vivo pull-down assays, and with SGR, NYC1, NOL and RCCR in yeast two-hybrid assays [Sakuraba 2013]; 7-hydroxymethylchlorophyll a + reduced ferredoxin + H+ -> chlorophyll a + oxidized ferredoxin + H2O (HCAR reduces 7-hydroxymethyl chlorophyll a but not 7-hydroxymethyl pheophytin a or 7-hydroxymethyl pheophorbide a) [Shimoda 2012]; 71-hydroxychlorophyll a + reduced ferredoxin + H+ => chlorophyll a + oxidized ferredoxin + H2O [Wang 2016]
Substrates and products in Arabidopsis thaliana: 7-hydroxymethylchlorophyll a + reduced ferredoxin + H+ => chlorophyll a + oxidized ferredoxin + H2O [Meguro 2011]; 7-hydroxymethylchlorophyll a + reduced ferredoxin + H+ -> chlorophyll a + oxidized ferredoxin + H2O [Nagane 2010]; 71-hydroxychlorophyll a + reduced ferredoxin + H+ => chlorophyll a + oxidized ferredoxin + H2O [Wang 2016]
Cofactors in Arabidopsis thaliana: FAD (the enzyme contains FAD) [Meguro 2011]; reduced ferredoxin [Nagane 2010]; FAD [Wang 2016]; [4Fe-4S]-center [Wang 2016]
Function in Arabidopsis thaliana: malfunction (insertion mutant hcar-1 leaf cells lose membrane integrity during dark incubation) [Meguro 2011]; malfunction (HCAR-overexpressing plants exhibit accelerated leaf yellowing and hcar mutants stay green during dark-induced senescence) [Sakuraba 2013]; physiological function (HCAR functions in Chl degradation as a component of the SGRCCE-LHCII complex during leaf senescence) [Sakuraba 2013]; metabolism the enzyme is required for the degradation of light-harvesting complexes and is necessary for efficient photosynthesis by balancing the chlorophyll a/b ratio [Wang 2016]
Expression in Arabidopsis thaliana: up-regulated (the enzyme activity is induced upon senescence) [Tanaka 2011]; down-regulated (HCAR is expressed throughout leaf development and is drastically down-regulated during dark-induced senescence) [Sakuraba 2013]; up-regulated (HCAR is highly up-regulated during greening of etiolated seedlings) [Sakuraba 2013]
Source tissue in Arabidopsis thaliana: cotyledon [Meguro 2011]; leaf [Meguro 2011, Nagane 2010, Sakuraba 2013]; seedling [Sakuraba 2013]
Variants in Arabidopsis thaliana: the activity of HMChl reductase is partially down-regulated in mutant hmc1 [Nagane 2010]; D237A inactive [Wang 2016]; E262A the mutant loses its catalytic activity, probably for its impaired FAD binding capacity [Wang 2016]; H417A the mutant formes inclusion bodies during expression, and hence its activity is not measureable [Wang 2016]; H417N inactive [Wang 2016]; H417Y inactive [Wang 2016]; Q332A the mutant aggregates and its activity is not measureable [Wang 2016]
Subunits in Arabidopsis thaliana: trimer 3 * 49000, SDS-PAGE [Wang 2016]
Molecular weight in Arabidopsis thaliana: 195000 gel filtration [Wang 2016]
pH optimum in Arabidopsis thaliana: 8 (assay at) [Shimoda 2012]
Temperature optimum in Arabidopsis thaliana: 37 °C (assay at) [Shimoda 2012]
Crystal structure in Arabidopsis thaliana: sitting drop vapor diffusion method, using 0.2 M MgCl2, 0.1 M Tris-HCl, pH 8.5, 25% (w/v) polyethylene glycol 3350, 3% (v/v) ethylene glycol [Wang 2016]
Cloning in Arabidopsis thaliana: expressed in Escherichia coli BL21 cells [Meguro 2011]; expressed in Escherichia coli BL21(DE3) cells [Wang 2016]
Purification in Arabidopsis thaliana: nickel affinity column chromatography [Meguro 2011]; Ni-NTA column chromatography and Superdex 200 gel filtration [Wang 2016]
Names used in Arabidopsis thaliana: HCAR [Tanaka 2011, Meguro 2011, Sakuraba 2013, Shimoda 2012, Wang 2016]; HMChl reductase [Tanaka 2011, Meguro 2011, Nagane 2010]; AT1G04620 [Meguro 2011]; HAR [Nagane 2010]; 7-hydroxymethyl chlorophyll a reductase [Sakuraba 2013, Shimoda 2012]

Protein in Synechocystis sp.: studied in [Ito 2014]
Function in Synechocystis sp.: metabolism (cyanobacterial 3,8-divinyl chlorophyllide reductase (DVR) has 7-hydroxymethyl chlorophyll a reductase activity. Enzyme participates in the Chl cycle in green plants) [Ito 2014]
pH optimum in Synechocystis sp.: 7.5 (assay at) [Ito 2014]
Temperature optimum in Synechocystis sp.: 25 °C (assay at) [Ito 2014]
Cloning in Synechocystis sp.: expressed in Escherichia coli BL-21 as a His-tagged fusion protein [Ito 2014]
Purification in Synechocystis sp.: using Ni-NTA chromatography [Ito 2014]
Names used in Synechocystis sp.: 3,8-divinyl chlorophyllide reductase [Ito 2014]; DVR [Ito 2014]

References:
[Tanaka 2011] Tanaka, R.; Tanaka, A. Chlorophyll cycle regulates the construction and destruction of the light-harvesting complexes (2011), Biochim. Biophys. Acta, 1807, 968-976.
[Meguro 2011] Meguro, M.; Ito, H.; Takabayashi, A.; Tanaka, R.; Tanaka, A. Identification of the 7-hydroxymethyl chlorophyll a reductase of the chlorophyll cycle in Arabidopsis (2011), Plant Cell, 23, 3442-3453.
[Nagane 2010] Nagane, T.; Tanaka, A.; Tanaka, R. Involvement of AtNAP1 in the regulation of chlorophyll degradation in Arabidopsis thaliana (2010), Planta, 231, 939-949.
[Sakuraba 2013] Sakuraba, Y.; Kim, Y.S.; Yoo, S.C.; Hoertensteiner, S.; Paek, N.C. 7-Hydroxymethyl chlorophyll a reductase functions in metabolic channeling of chlorophyll breakdown intermediates during leaf senescence (2013), Biochem. Biophys. Res. Commun., 430, 32-37.
[Ito 2014] Ito, H.; Tanaka, A. Evolution of a new chlorophyll metabolic pathway driven by the dynamic changes in enzyme promiscuous activity (2014), Plant Cell Physiol., 55, 593-603.
[Shimoda 2012] Shimoda, Y.; Ito, H.; Tanaka, A. Conversion of chlorophyll b to chlorophyll a precedes magnesium dechelation for protection against necrosis in Arabidopsis (2012), Plant J., 72, 501-511.
[Wang 2016] Wang, X.; Liu, L. Crystal structure and catalytic mechanism of 7-hydroxymethyl chlorophyll a reductase (2016), J. Biol. Chem., 291, 13349-13359 .